Reaction: Acetoacetyl-CoA + 3-Mercaptopropionate <-> Acetoacetate + 3-Mercaptopropionyl-CoA (SABIO-RK)

Clostridium sp.: butyrate---acetoacetate CoA-transferase (EC 2.8.3.9). Source: Butyryl-CoA:Acetoacetate CoA-transferase from a Lysine-fermenting Clostridium (PMID 624727).
  - Acetoacetyl-CoA + 3-Mercaptopropionate => Acetoacetate + 3-Mercaptopropionyl-CoA; cofactor Mg2+; rate law Ping Pong; pH 8.1, 25 °C; concentration(3-Mercaptopropionate) 0 to 0.01 M, concentration(Mg2+) 0.02 M, concentration(unknown compound) 1.2e-05 to 0.00024 mg/ml, concentration(Acetoacetyl-CoA) 5e-05 M, Km(3-Mercaptopropionate) 0.029 M